Relations of Homo sapiens PRDX2 in PhosphoSitePlus, through Pathway Commons

PRDX2 has its phosphorylation controlled by SYK [PMID 20562096, 21609022, 22461510, 33535382].